One lipid class (a kind of Globoside DSGG), from SwissLipids.
SMILES: [C@H]([C@@H](CCCCCCCCCCCCCCC)O)(NC(=O)*)CO[C@@H]1O[C@@H]([C@@H](O[C@@H]2O[C@@H]([C@H](O[C@@H]3[C@@H]([C@@H](O[C@H]4[C@@H]([C@H]([C@H]([C@H](O4)CO[C@]5(O[C@@]([C@@H]([C@H](C5)O)NC(C)=O)([H])[C@@H]([C@@H](CO)O)O)C([O-])=O)O)O[C@H]6[C@@H]([C@@H](O[C@]7(O[C@@]([C@@H]([C@H](C7)O)NC(C)=O)([H])[C@@H]([C@@H](CO)O)O)C([O-])=O)[C@H]([C@@H](CO)O6)O)O)NC(C)=O)[C@H]([C@@H](CO)O3)O)O)[C@@H]([C@H]2O)O)CO)[C@@H]([C@H]1O)O)CO

This is Globoside DSGG (d18:0).